Curated chemical-gene interactions, Comparative Toxicogenomics Database
Organism: Homo sapiens

The compound results in increased activity of protein:
- CASP3, CASP8, PARP1 (PMID 24291674)

The compound results in decreased expression of mRNA:
- ITGB1, PTK2, PXN (PMID 28322779)

The compound results in decreased expression of protein:
- MAPK9, RELA (PMID 24291674)
- ITGB1 (PMID 28322779)

The compound results in increased expression of protein:
- BAX, BECN1 (PMID 24291674)

The compound affects the expression of protein:
- BCL2 (PMID 24291674)

The compound affects the localization of protein:
- TP53 (PMID 24291674)

Interactions in context:
- the compound results in decreased expression of and results in decreased activity of ABCC1 protein (PMID 26362502)
- the compound results in increased expression of and results in increased phosphorylation of MAPK14 protein (PMID 24291674)
- the compound results in decreased expression of and results in decreased phosphorylation of MAPK8 protein (PMID 24291674)
- the compound results in decreased expression of and results in decreased phosphorylation of PTK2 protein (PMID 28322779)
- the compound affects the expression of and results in decreased phosphorylation of PXN protein (PMID 28322779)

Effects on cell and tissue processes:
- the compound results in increased apoptotic process, in Breast, Cell Line, Tumor (PMID 24291674)
- the compound results in increased autophagy, in Breast, Cell Line, Tumor (PMID 24291674)
- the compound results in decreased cell migration, in MCF-7 Cells (PMID 28322779)
- the compound results in decreased cell migration, in Breast, Cell Line, Tumor (PMID 28322779)
- the compound results in decreased cell population proliferation, in Breast, Cell Line, Tumor (PMID 24291674, 28322779)
- the compound results in decreased cell population proliferation, in MCF-7 Cells (PMID 28322779)

Compound: methyl 3-hydroxyimino-11-oxoolean-12-en-28-oate (MeSH C587228)
